EC 3.1.3.28: ADP-phosphoglycerate phosphatase (BRENDA)
Reaction: 3-(ADP)-2-phosphoglycerate + H2O = 3-(ADP)-glycerate + phosphate
Class: Hydrolases > Acting on ester bonds > Phosphoric-monoester hydrolases
Synonyms: phosphatase, adenosine diphosphate phosphoglycerate, adenosine diphosphate phosphoglycerate phosphatase, ADP-phosphoglycerate phosphatase

Zancan, G.T.; Recondo, E.F.; Leloir, L.F. Enzymic dephosphorylation of adenosine diphosphate phosphoglyceric acid (1964), Biochim. Biophys. Acta, 92, 125-131.
Organisms: Oryctolagus cuniculus
Natural substrates and products: 3-(ADP)-2-phosphoglycerate + H2O -> ?
Substrates and products: 2,3-bisphosphoglycerate + H2O -> ?; 3-(ADP)-2-phosphoglycerate + H2O -> 3-(ADP)glycerate + phosphate; 3-(ADP)-2-phosphoglycerate + H2O -> 3-(ADP)-glycerate + phosphate
Metals and ions: diphosphate (activation, almost no activity in absence of diphosphate); Mg2+ without effect
KM: 20 mM for 3-(ADP)-2-phosphoglycerate; 27 mM for 2,3-diphosphoglyceric acid
Source tissue: muscle
pH optimum: 6.6
pH range: 5-9
Purification: partial